p53 inactivation protects some cells from the negative consequences of deletion of Dicer
Cell survival is dicey without Dicer. Clare M Adams, et al. Mol Cell Oncol. 2014 Apr-Jun;1(2):e961825. PMC4279215, F1

p53 inactivation protects some cells from the negative consequences of deletion of Dicer. The p53 tumor suppressor responds to impaired miRNA processing by inducing senescence, cell cycle arrest, or apoptosis. Non-hematopoietic cells that harbor inactivated p53 can survive and grow (albeit possibly more slowly) in the absence of Dicer. In contrast, hematopoietic cells are extremely sensitive to Dicer loss and rapidly undergo apoptosis, regardless of p53 status. *Co-inactivation of the Rb pathway with p53 results in synthetic lethality.

Candidate Homo sapiens genes, from OCR of the figure and alias matching: TP53, DICER1
